Organism: Coleophoma empetri FERM BP 6252
Core enzymes: NRPS

Genes, in cluster order
- CENRPS4 (Colemp__000007; Colemp_:cds.g7.t1): nonribosomal peptide synthetase CENRPS4
- CETRT (Colemp__000008; Colemp_:cds.g8.t1): ABC transporter CETRT
- CEOXY1 (Colemp__000009; Colemp_:cds.g9.t1): 2OG-Fe(II)-dependent dioxygenase CEOXY1
- BP6252_08686 (RDW69666.1): thioesterase BP6252_08686
- CEP450-1 (Colemp__000011; Colemp_:cds.g11.t1): cytochrome P450 monooxygenase CEP450-1
- CEHtyD (Colemp__000012; Colemp_:cds.g12.t1): aconitase CEHtyD
- CEHtyC (Colemp__000013; Colemp_:cds.g13.t1): isopropyl malate dehydrogenase CEHtyC
- CEHtyA (Colemp__000014; Colemp_:cds.g14.t1): isopropyl malate synthase CEHtyA
- CEHtyB (Colemp__000015; Colemp_:cds.g15.t1): transaminase CEHtyB
- CEOXY2 (Colemp__000016; Colemp_:cds.g16.t1): 2OG-Fe(II)-dependent dioxygenase CEOXY2
- CEOXY3 (Colemp__000017; Colemp_:cds.g17.t1): 2OG-Fe(II)-dependent dioxygenase CEOXY3
- CELigase (Colemp__000018; Colemp_:cds.g18.t1): CoA ligase CELigase
- CEOXY4 (Colemp__000019; Colemp_:cds.g19.t1): 2OG-Fe(II)-dependent dioxygenase CEOXY4
- CEHYP (Colemp__000020; Colemp_:cds.g20.t1): hypothetical protein CEHYP

References: PMID 26024901, doi:10.1128/EC.00076-15

The cluster makes FR901379 (FunBGCs FBGC00598).